AMP biosynthesis via de novo pathway in Rhodospirillum centenum (strain ATCC 51521 / SW)

Class: Purine metabolism

Sub-pathway: AMP from IMP
Step 1 of 2: Adenylosuccinate synthetase, gene purA (RC1_1720), UniProt B6ITA0, EC 6.3.4.4
  IMP + L-aspartate + GTP = N(6)-(1,2-dicarboxyethyl)-AMP + GDP + phosphate + 2 H(+) [RHEA:15753]
  Cofactors: Mg(2+)
  Location: Cytoplasm
  Evidence for the pathway: by sequence model
